CTP:tRNA cytidylyltransferase
KEGG reaction R09383

Equation
tRNA precursor + CTP <=> tRNA with a 3' cytidine + Diphosphate

Compounds
  Diphosphate (C00013, H4P2O7)
  CTP (C00063, C9H16N3O14P3)
  tRNA precursor (C02211, C10H17O10PR2(C5H8O6PR)n)
  tRNA with a 3' cytidine (C19078, C14H21N3O11PR(C5H8O6PR)n)

Substrate-product pairs
  tRNA precursor / tRNA with a 3' cytidine (RC00078)

Enzymes
  CCA tRNA nucleotidyltransferase (EC 2.7.7.72)

Orthologs
  tRNA nucleotidyltransferase (CCA-adding enzyme) (cca, K00974): human TRNT1; budding yeast CCA1; Arabidopsis AT1G22660; E. coli cca
  tRNA nucleotidyltransferase (CCA-adding enzyme) (cca, K07558)
